3,4-Dihydroxyphenylethyleneglycol
KEGG compound C05576

Properties
* Formula: C8H10O4
* Exact mass: 170.0579
* Mol weight: 170.16

Reactions
* 3,4-Dihydroxyphenylethyleneglycol + NAD+ <=> 3,4-Dihydroxymandelaldehyde + NADH + H+ (R04880, EC 1.1.1.1)
* S-Adenosyl-L-methionine + 3,4-Dihydroxyphenylethyleneglycol <=> S-Adenosyl-L-homocysteine + 3-Methoxy-4-hydroxyphenylethyleneglycol (R04881, EC 2.1.1.6)

Pathways
* Tyrosine metabolism (map00350)
* Metabolic pathways (map01100)

Cross-references
* CAS: 3343-19-9
* PubChem: 7902
* ChEBI: 1387
* J-GLOBAL: J45.947J
